Organism: Homo sapiens

Regulation collected from pathway and interaction resources:
- Binding partners, no direction known: LAPTM5 [HPRD, SPIKE; PMID 15231748]; RNF11 [HPRD, SPIKE; PMID 15231748, 16189514]

Intercellular roles and location: intracellular
NetPath pathways: Epidermal growth factor receptor (EGFR)

Target: EPN3
Identifier: Q9H201
Protein name: Epsin-3